Caption: The pathway of net citrate production in citrate-producing prostate epithelial cells. Aspartate provides the intramitochondrial source of oxaloacetate and glucose provides the source of acetyl CoA for citrate synthesis. Citrate oxidation is limited due to the inhibition of m-aconitase activity by the intramitochondrial accumulation of high zinc levels. Citrate accumulates within the cell and is ultimately secreted as a major constituent of prostatic fluid. asp, aspartate; gluc, glucose; glut, glutamate; OAA, oxalacetate; CoASH, coenzyme A; AcCoA, acetyl coenzyme A; isocit, isocitrate; aKG, alpha ketoglutarate; succ, succinate; mal, malate; pyr, pyruvate; lact, lactate; PDH, pyruvate dehydrogenase; CS, citrate synthase; ACON, aconitase; mAAT, mitochondrial aspartate aminotransferase; GDH, glutamic dehydrogenase.
Paper: Mitochondrial function, zinc, and intermediary metabolism relationships in normal prostate and prostate cancer. L.C. Costello, et al. Mitochondrion. ;5(3):143-153. PMC4466120, Fig. 1
Pathway figure: Pathway of net citrate production in citrate-producing prostate epithelial cells
